EC 1.5.1.9: saccharopine dehydrogenase (NAD+, L-glutamate-forming) (BRENDA)
Reaction: N6-(L-1,3-dicarboxypropyl)-L-lysine + NAD+ + H2O = L-glutamate + (S)-2-amino-6-oxohexanoate + NADH + H+
Class: Oxidoreductases > Acting on the CH-NH group of donors > With NAD+ or NADP+ as acceptor
Synonyms: AasS, alpha-aminoadipic-delta-semialdehehyde synthase, aminoadipic semialdehyde synthase, AtLKR/SDHp, AtSDHp, dehydrogenase, saccharopine (nicotinamide adenine dinucleotide, glutamate-forming), LKR/SDH, LOR-SDH, lysine 2-oxoglutarate reductase-saccharopine dehydrogenase, lysine ketoglutarate/reductase saccharopine dehydrogenase, lysine-ketoglutarate reductase/saccharopine dehydrogenase, NAD+ oxidoreductase (L-2-aminoadipic-delta-semialdehyde and glutamate forming), nllkr/sdh, saccharopin dehydrogenase, saccharopine dehydrogenase, SacD, SDH, spe-sdh
BRENDA pathways: lysine metabolism
KEGG pathways: Biosynthesis of secondary metabolites; Lysine degradation
MetaCyc pathways: L-lysine degradation XI

Hutzler, J.; Dancis, J. Lysine-ketoglutarate reductase in human tissues (1975), Biochim. Biophys. Acta, 377, 42-51.
Organisms: Homo sapiens
Natural substrates and products: N6-(L-1,3-dicarboxypropyl)-L-lysine + NAD+ + H2O <=> L-glutamate + 2-aminoadipate 6-semialdehyde + NADH + H+ (involved in lysine catabolism)
Substrates and products: N6-(L-1,3-dicarboxypropyl)-L-lysine + NAD+ + H2O <=> L-glutamate + 2-aminoadipate 6-semialdehyde + NADH + H+
Cofactors: NAD+
Source tissue: kidney; liver; no activity in: human heart, muscle, skin, brain, spleen, pancreas, adrenal, lung, gut, leukocytes and erythrocytes
pH stability: 4.4 (10 min, 60% activity); 4.6-4.9 (10 min)

Fellows, F.C.I.; Lewis, M.H.R. Lysine metabolism in mammals (1973), Biochem. J., 136, 329-334.
Organisms: Bos taurus, Canis lupus familiaris, Felis catus, Homo sapiens, Ovis aries, Rattus norvegicus, Sus scrofa, Rattus norvegicus Wistar
Natural substrates and products: N6-(L-1,3-dicarboxypropyl)-L-lysine + NAD+ + H2O <=> L-glutamate + 2-aminoadipate 6-semialdehyde + NADH + H+ (involved in lysine catabolism) [Homo sapiens, Rattus norvegicus, Sus scrofa, Bos taurus, Ovis aries, Canis lupus familiaris, Felis catus, Rattus norvegicus Wistar]
Substrates and products: N6-(L-1,3-dicarboxypropyl)-L-lysine + NAD+ + H2O <=> L-glutamate + 2-aminoadipate 6-semialdehyde + NADH + H+ [Homo sapiens, Rattus norvegicus, Sus scrofa, Bos taurus, Ovis aries, Canis lupus familiaris, Felis catus, Rattus norvegicus Wistar]
Cofactors: NAD+ [Homo sapiens, Rattus norvegicus, Sus scrofa, Bos taurus, Ovis aries, Canis lupus familiaris, Felis catus]
Specific activity: 0.0045 µmol/min/mg [Bos taurus]; 0.0047 µmol/min/mg [Homo sapiens]; 0.005 µmol/min/mg [Rattus norvegicus]; 0.0054 µmol/min/mg [Ovis aries]; 0.0055 µmol/min/mg [Canis lupus familiaris]; 0.0058 µmol/min/mg [Sus scrofa]; 0.0069 µmol/min/mg [Felis catus]
Localisation: mitochondrion [Homo sapiens, Rattus norvegicus, Sus scrofa, Bos taurus, Ovis aries, Canis lupus familiaris, Felis catus]
Source tissue: liver [Homo sapiens, Rattus norvegicus, Sus scrofa, Bos taurus, Ovis aries, Canis lupus familiaris, Felis catus]

Markovitz, P.J.; Chuang, D.T.; Cox, R.P. Familial hyperlysinemias. Purification and characterization of the bifunctional aminoadipic semialdehyde synthase with lysine-ketoglutarate reductase and saccharopine dehydrogenase activities (1984), J. Biol. Chem., 259, 11643-11646.
Organisms: Bos taurus, Papio hamadryas
Protein: lysine-ketoglutarate reductase (EC 1. 5.1.8) and saccharopine dehydrogenase activity (EC 1.5.1.9) occur on a single protein, called aminoadipic semialdehyde synthase [Bos taurus]; baboon, lysine-ketoglutarate reductase (EC 1.5.1.8) and saccharopine dehydrogenase activity (EC 1.5.1.9) occur on a single protein, called aminoadipic semialdehyde synthase [Papio hamadryas]
Natural substrates and products: N6-(L-1,3-dicarboxypropyl)-L-lysine + NAD+ + H2O <=> L-glutamate + 2-aminoadipate 6-semialdehyde + NADH + H+ (involved in lysine catabolism) [Bos taurus, Papio hamadryas]
Substrates and products: N6-(L-1,3-dicarboxypropyl)-L-lysine + NAD+ + H2O <=> L-glutamate + 2-aminoadipate 6-semialdehyde + NADH + H+ [Bos taurus, Papio hamadryas]
Cofactors: NAD+ [Bos taurus, Papio hamadryas]
Specific activity: 0.03 µmol/min/mg (crude extract) [Papio hamadryas]; 17.2 µmol/min/mg (after purification) [Papio hamadryas]
Localisation: mitochondrion [Bos taurus, Papio hamadryas]
Source tissue: liver [Bos taurus, Papio hamadryas]
Subunits: tetramer (4 * 115000, SDS-PAGE, lysine-ketoglutarate reductase (EC 1. 5.1.8) and saccharopine dehydrogenase activity (EC 1.5.1.9) occur on a single protein, called aminoadipic semialdehyde synthase) [Bos taurus, Papio hamadryas]
Molecular weight: 115000 Da (4 * 115000, SDS-PAGE, lysine-ketoglutarate reductase (EC 1. 5.1.8) and saccharopine dehydrogenase activity (EC 1.5.1.9) occur on a single protein, called aminoadipic semialdehyde synthase) [Bos taurus, Papio hamadryas]; 467000 Da (gel filtration, lysine-ketoglutarate reductase (EC 1. 5.1.8) and saccharopine dehydrogenase activity (EC 1.5.1.9) occur on a single protein, called aminoadipic semialdehyde synthase) [Papio hamadryas]; 468000 Da (gel filtration, lysine-ketoglutarate reductase (EC 1. 5.1.8) and saccharopine dehydrogenase activity (EC 1.5.1.9) occur on a single protein, called aminoadipic semialdehyde synthase) [Bos taurus]
Purification: lysine-ketoglutarate reductase (EC 1. 5.1.8) and saccharopine dehydrogenase activity (EC 1.5.1.9) occur on a single protein, called aminoadipic semialdehyde synthase [Bos taurus, Papio hamadryas]

Markovitz, P.J.; Chuang, D.T. The bifunctional aminoadipic semialdehyde synthase in lysine degradation. Separation of reductase and dehydrogenase domains by limited proteolysis and column chromatography (1987), J. Biol. Chem., 262, 9353-9358.
Organisms: Bos taurus
Protein: lysine-ketoglutarate reductase (EC 1. 5.1.8) and saccharopine dehydrogenase activity (EC 1.5.1.9) occur on a single protein, called aminoadipic semialdehyde synthase
Natural substrates and products: N6-(L-1,3-dicarboxypropyl)-L-lysine + NAD+ + H2O <=> L-glutamate + 2-aminoadipate 6-semialdehyde + NADH + H+ (involved in lysine catabolism)
Substrates and products: N6-(L-1,3-dicarboxypropyl)-L-lysine + NAD+ + H2O <=> L-glutamate + 2-aminoadipate 6-semialdehyde + NADH + H+
Cofactors: NAD+
Localisation: mitochondrion
Source tissue: liver
Subunits: tetramer (4 * 115000, SDS-PAGE, lysine-ketoglutarate reductase (EC 1. 5.1.8) and saccharopine dehydrogenase activity (EC 1.5.1.9) occur on a single protein, called aminoadipic semialdehyde synthase)
Molecular weight: 115000 Da (4 * 115000, SDS-PAGE, lysine-ketoglutarate reductase (EC 1. 5.1.8) and saccharopine dehydrogenase activity (EC 1.5.1.9) occur on a single protein, called aminoadipic semialdehyde synthase); 420000 Da (sedimentation equilibrium method)
Purification: lysine-ketoglutarate reductase (EC 1. 5.1.8) and saccharopine dehydrogenase activity (EC 1.5.1.9) occur on a single protein, called aminoadipic semialdehyde synthase

Blemings, K.P.; Crenshaw, T.D.; Swick, R.W.; Benevenga, N.J. Lysine-alpha-ketoglutarate reductase and saccharopine dehydrogenase are located only in the mitochondrial matrix in rat liver (1994), J. Nutr., 124, 1215-1221.
Organisms: Rattus norvegicus
Natural substrates and products: N6-(L-1,3-dicarboxypropyl)-L-lysine + NAD+ + H2O -> L-glutamate + 2-aminoadipate 6-semialdehyde + NADH + H+ (involved in lysine catabolism)
Localisation: mitochondrion (mitochondrial matrix)
Source tissue: liver
Names used: SacD

Gaziola, S.A.; Teixeira, C.M.; Lugli, J.; Sodek, L.; Azevedo, R.A. The enzymology of lysine catabolism in rice seeds. Isolation, characterization, and regulatory properties of a lysine 2-oxoglutarate reductase/saccharopine dehydrogenase bifunctional polypeptide (1997), Eur. J. Biochem., 247, 364-371.
Organisms: Oryza sativa, Oryza sativa IAC 165
Protein: rice var IAC-165 [Oryza sativa]
Natural substrates and products: N6-(L-1,3-dicarboxypropyl)-L-lysine + NAD+ + H2O <=> L-glutamate + 2-aminoadipate 6-semialdehyde + NADH + H+ (involved in lysine catabolism) [Oryza sativa]
Substrates and products: N6-(L-1,3-dicarboxypropyl)-L-lysine + NAD+ + H2O <=> L-glutamate + 2-aminoadipate 6-semialdehyde + NADH + H+ [Oryza sativa, Oryza sativa IAC 165]
Cofactors: NAD+ [Oryza sativa]
Inhibitors (-): 2-Aminoadipate (strong inhibition at 5 mM) [Oryza sativa]; 2-oxoglutarate [Oryza sativa]
KM: 0.13 mM for saccharopine [Oryza sativa]; 0.49 mM for NAD+ [Oryza sativa]
Specific activity: 0.0017 µmol/min/mg (crude extract from immature seeds) [Oryza sativa]; 0.052 µmol/min/mg (after purification) [Oryza sativa]
Molecular weight: 202000 Da (native non-denaturing gel, lysine-ketoglutarate reductase (EC 1. 5.1.8) and saccharopine dehydrogenase activity (EC 1.5.1.9) occur on a single protein) [Oryza sativa]; 203000 Da (gel filtration with Sephacryl S-200, lysine-ketoglutarate reductase (EC 1. 5.1.8) and saccharopine dehydrogenase activity (EC 1.5.1.9) occur on a single protein) [Oryza sativa]; 396000 Da (native non-denaturing gel, low activity compared to 202000 kDa band) [Oryza sativa]
Purification: lysine-ketoglutarate reductase (EC 1. 5.1.8) and saccharopine dehydrogenase activity (EC 1.5.1.9) occur on a single protein [Oryza sativa]
Names used: SDH [Oryza sativa]

Miron, D.; Ben-Yaacov, S.; Karchi, H.; Galili, G. In vitro dephosphorylation inhibits the activity of soybean lysine-ketoglutarate reductase in a lysine-regulated manner (1997), Plant J., 12, 1453-1458.
Organisms: Glycine max
Protein: soybean cv Samsun
Natural substrates and products: N6-(L-1,3-dicarboxypropyl)-L-lysine + NAD+ + H2O <=> L-glutamate + 2-aminoadipate 6-semialdehyde + NADH + H+ (involved in lysine catabolism)
Substrates and products: N6-(L-1,3-dicarboxypropyl)-L-lysine + NAD+ + H2O <=> L-glutamate + 2-aminoadipate 6-semialdehyde + NADH + H+
Cofactors: NAD+
Specific activity: 0.0015 µmol/min/mg (crude extract from developing seeds); 2.608 µmol/min/mg (after purification)
Purification: lysine-ketoglutarate reductase (EC 1. 5.1.8) and saccharopine dehydrogenase activity (EC 1.5.1.9) occur on a single protein
Names used: SDH

Fjellstedt, T.A.; Robinson, J.C. Properties of partially purified saccharopine dehydrogenase from human placenta (1975), Arch. Biochem. Biophys., 171, 191-196.
Organisms: Homo sapiens
Protein: not separable from L-lysine-alpha-ketoglutarate reductase
Natural substrates and products: N6-(L-1,3-dicarboxypropyl)-L-lysine + NAD+ + H2O <=> L-glutamate + 2-aminoadipate 6-semialdehyde + NADH + H+ (involved in lysine catabolism)
Substrates and products: N6-(L-1,3-dicarboxypropyl)-L-lysine + NAD+ + H2O <=> L-glutamate + 2-aminoadipate 6-semialdehyde + NADH + H+
Cofactors: NAD+; NADP+ (9% of the rate with NAD+)
Inhibitors (-): 3-acetylpyridine-NAD (15% inhibition); 3-pyridine aldehyde-NAD (40% inhibition); L-glutamate; not: L-lysine-p-nitroanilide
KM: 0.0645 mM for NAD+; 1.15 mM for saccharopine
Source tissue: placenta
Molecular weight: 480000 Da (gel filtration)
pH optimum: 8.5 (Tris-buffer); 8.9 (2-amino-2-methyl-1,3-propanediol buffer)
pH range: 7.9-9.3 (half maximal activities at pH 7.9 and 9.3)
pH stability: 8.5 (unstable at high pH, beta-mercaptoethanol protects)
Oxidation stability: 5 mM beta-mercaptoethanol preserves loss of activity during enzyme assay

Hutzler, J.; Dancis, J. Saccharopine cleavage by a dehydrogenase of human liver (1970), Biochim. Biophys. Acta, 206, 205-214.
Organisms: Homo sapiens
Natural substrates and products: N6-(L-1,3-dicarboxypropyl)-L-lysine + NAD+ + H2O <=> L-glutamate + 2-aminoadipate 6-semialdehyde + NADH + H+ (involved in lysine catabolism)
Substrates and products: N6-(L-1,3-dicarboxypropyl)-L-lysine + NAD+ + H2O <=> L-glutamate + 2-aminoadipate 6-semialdehyde + NADH + H+ (N6-(L-1,3-dicarboxypropyl)-L-lysine is identical with saccharopine, high specificity)
Cofactors: NAD+; NADP+ (20fold higher activity with NAD+ than NAPD+)
Metals and ions: Cu2+ (strong inhibition); Hg2+ (strong inhibition); Zn2+ (strong inhibition)
Inhibitors (-): hydroxylamine (slight); NH4Cl (slight); p-hydroxymercuribenzoate; Sodium bisulfite (slight)
KM: 0.4 mM for NAD+; 0.5 mM for saccharopine
Source tissue: liver
pH optimum: 8.8-9
pH range: 7.8-9.7 (half maximal activities at pH 7.8 and 9.7)
Temperature optimum: 30 °C
Temperature range: 20-37 °C (20°C: 35% of activity maximum, 37°C: 85% of activity maximum)
pH stability: 6.6-9.9 (10 min)
Thermal stability: 37 °C (5 min); 44 °C (5 min, 50% activity)
Storage: -20°C, crude enzyme stable for several months, purified enzyme inactivated within 3 weeks; 2°C, 5-10% loss of activity per week, purified enzyme

Mukhopadhyay, A.; Mungre, S.M.; Desmukh, D.R. Comparison of lysine and tryptophan catabolizing enzymes in rat and bovine tissues (1990), Experientia, 46, 874-876.
Organisms: Bos taurus, Rattus norvegicus
Natural substrates and products: N6-(L-1,3-dicarboxypropyl)-L-lysine + NAD+ + H2O -> L-glutamate + 2-aminoadipate 6-semialdehyde + NADH + H+ (involved in lysine catabolism) [Rattus norvegicus, Bos taurus]
Source tissue: kidney [Rattus norvegicus, Bos taurus]; liver [Rattus norvegicus, Bos taurus]

Goncalves-Butruille, M.; Szajner, P.; Torigoi, E.; Leite, A.; Arruda, P. Purification and Characterization of the Bifunctional Enzyme Lysine-Ketoglutarate Reductase-Saccharopine Dehydrogenase from Maize (1996), Plant Physiol., 110, 765-771.
Organisms: Zea mays
Protein: lysine-ketoglutarate reductase (EC 1.5.1.8) and saccharopine dehydrogenase activity (EC 1.5.1.9) occur on a single protein, called aminoadipic semialdehyde synthase; maize hybrid F-352
Natural substrates and products: N6-(L-1,3-dicarboxypropyl)-L-lysine + NAD+ + H2O <=> L-glutamate + 2-aminoadipate 6-semialdehyde + NADH + H+ (involved in lysine catabolism)
Substrates and products: N6-(L-1,3-dicarboxypropyl)-L-lysine + NAD+ + H2O <=> L-glutamate + 2-aminoadipate 6-semialdehyde + NADH + H+
Cofactors: NAD+; NADP+ (9% of the rate with NAD+)
Specific activity: 0.0024 µmol/min/mg (crude extract from immature endosperm); 2.14 µmol/min/mg (after purification)
Source tissue: endosperm
Subunits: dimer (2 * 125000, SDS-PAGE, lysine-ketoglutarate reductase (EC 1. 5.1.8) and saccharopine dehydrogenase activity (EC 1.5.1.9) occur on a single protein)
Molecular weight: 125000 Da (2 * 125000, SDS-PAGE, lysine-ketoglutarate reductase (EC 1. 5.1.8) and saccharopine dehydrogenase activity (EC 1.5.1.9) occur on a single protein); 260000 Da (gel filtration with Superdex, lysine-ketoglutarate reductase (EC 1. 5.1.8) and saccharopine dehydrogenase activity (EC 1.5.1.9) occur on a single protein)
pH optimum: 9.5
pH range: 6.5-10 (no activity below pH 6 and over pH 10)
Purification: lysine-ketoglutarate reductase (EC 1. 5.1.8) and saccharopine dehydrogenase activity (EC 1.5.1.9) occur on a single protein
Names used: SDH

Zhu, X.; Tang, G.; Galili, G. Characterization of the two saccharopine dehydrogenase isozymes of lysine catabolism encoded by the single composite AtLKR/SDH locus of Arabidopsis (2000), Plant Physiol., 124, 1363-1371.
Organisms: Arabidopsis thaliana
Natural substrates and products: N6-(L-1,3-dicarboxypropyl)-L-lysine + NAD+ + H2O <=> L-glutamate + 2-aminoadipate 6-semialdehyde + NADH + H+ (involved in lysine catabolism)
Substrates and products: N6-(L-1,3-dicarboxypropyl)-L-lysine + NAD+ + H2O <=> L-glutamate + 2-aminoadipate 6-semialdehyde + NADH + H+
Cofactors: NAD+
KM: 0.035 mM for saccharopine (pH 9, bifunctional enzyme, lysine-ketoglutarate reductase (EC 1. 5.1.8) and saccharopine dehydrogenase activity (EC 1.5.1.9) occur on a single protein); 0.05 mM for saccharopine (pH 9, monofunctional enzyme); 0.063 mM for saccharopine (pH 7, bifunctional enzyme, lysine-ketoglutarate reductase (EC 1. 5.1.8) and saccharopine dehydrogenase activity (EC 1.5.1.9) occur on a single protein); 0.13 mM for saccharopine (pH 7, monofunctional enzyme); 0.333 mM for NAD+ (pH 7, monofunctional enzyme); 0.374 mM for NAD+ (pH 7, bifunctional enzyme, lysine-ketoglutarate reductase (EC 1. 5.1.8) and saccharopine dehydrogenase activity (EC 1.5.1.9) occur on a single protein); 0.698 mM for NAD+ (pH 9, bifunctional enzyme, lysine-ketoglutarate reductase (EC 1. 5.1.8) and saccharopine dehydrogenase activity (EC 1.5.1.9) occur on a single protein); 0.759 mM for NAD+ (pH 9, monofunctional enzyme)
Localisation: cytosol
Subunits: x * 63000, SDS-PAGE, monofunctional enzyme; x * 120000, SDS-PAGE, lysine-ketoglutarate reductase (EC 1. 5.1.8) and saccharopine dehydrogenase activity (EC 1.5.1.9) occur on a single protein
Molecular weight: 63000 Da (x * 63000, SDS-PAGE, monofunctional enzyme); 120000 Da (x * 120000, SDS-PAGE, lysine-ketoglutarate reductase (EC 1. 5.1.8) and saccharopine dehydrogenase activity (EC 1.5.1.9) occur on a single protein)
pH optimum: 9 (monofunctional enzyme); 9.5 (bifunctional enzyme, lysine-ketoglutarate reductase (EC 1. 5.1.8) and saccharopine dehydrogenase activity (EC 1.5.1.9) occur on a single protein)
Cloning: in yeast for heterologous expression
Purification: heterologously expressed enzyme
Names used: AtLKR/SDHp (bifunctional enzyme, lysine-ketoglutarate reductase (EC 1. 5.1.8) and saccharopine dehydrogenase activity (EC 1.5.1.9) occur on a single protein); AtSDHp (monofunctional enzyme); SDH

Cunha Lima, S.T.; Azevedo, R.A.; Santoro, L.G.; Gaziola, S.A.; Lea, P.J. Isolation of the bifunctional enzyme lysine 2-oxoglutarate reductase-saccharopine dehydrogenase from Phaseolus vulgaris (2003), Amino Acids, 24, 179-186.
Organisms: Phaseolus vulgaris
Substrates and products: N6-(L-1,3-dicarboxypropyl)-L-lysine + NAD+ + H2O -> L-glutamate + 2-aminoadipate 6-semialdehyde + NADH + H+
Cofactors: NAD+
Specific activity: 16.8 µmol/min/mg (saccharopine dehydrogenase activity)
Source tissue: cotyledon; hypocotyl; leaf; pod (very low activity)
Molecular weight: 190000 Da (bifunctional enzyme lysine 2-oxoglutarate reductase-saccharopine dehydrogenase, gel filtration)
Names used: LOR-SDH; lysine 2-oxoglutarate reductase-saccharopine dehydrogenase (bifunctional enzyme)

Fornazier, R.F.; Gaziola, S.A.; Helm, C.V.; Lea, P.J.; Azevedo, R.A. Isolation and characterization of enzymes involved in lysine catabolism from sorghum seeds (2005), J. Agric. Food Chem., 53, 1791-1798.
Organisms: Sorghum bicolor, Sorghum bicolor Moench
Protein: Moench [Sorghum bicolor, Sorghum bicolor Moench]
Substrates and products: N6-(L-1,3-dicarboxypropyl)-L-lysine + NAD+ + H2O -> L-glutamate + 2-aminoadipate 6-semialdehyde + NADH + H+ [Sorghum bicolor, Sorghum bicolor Moench]
Cofactors: NAD+ [Sorghum bicolor]
Specific activity: 4.54 µmol/min/mg [Sorghum bicolor]
Source tissue: endosperm [Sorghum bicolor]; seed (only immature) [Sorghum bicolor]
pH optimum: pH-optimum above pH 8.5 [Sorghum bicolor]
Stability: very unstable during the isolation and purification procedure [Sorghum bicolor]
Purification: partial [Sorghum bicolor]
Names used: SDH [Sorghum bicolor]

Stepansky, A.; Galili, G. Synthesis of the Arabidopsis bifunctional lysine-ketoglutarate reductase/saccharopine dehydrogenase enzyme of lysine catabolism is concertedly regulated by metabolic and stress-associated signals (2003), Plant Physiol., 133, 1407-1415.
Organisms: Arabidopsis sp.
Protein: ecotype C-24
Natural substrates and products: N6-(L-1,3-dicarboxypropyl)-L-lysine + NAD+ + H2O -> L-Glu + 2-aminoadipate 6-semialdehyde + NADH (the bifunctional reductase/saccharopine dehydrogenase contains the first two enzyme of lysine catabolism, is concertedly regulated by metabolic and stress-associated signals. The level of the bifunctional enzyme is strongly enhanced by abscisic acid, jasmonate, and sugar starvation, whereas excess sugars and nitrogen starvation reduce its level)
Substrates and products: N6-(L-1,3-dicarboxypropyl)-L-lysine + NAD+ + H2O -> L-Glu + 2-aminoadipate 6-semialdehyde + NADH
Cofactors: NAD+
Names used: LKR/SDH; lysine-ketoglutarate reductase/saccharopine dehydrogenase (bifunctional)

Schildhauer, J.; Wiedemuth, K.; Humbeck, K. Supply of nitrogen can reverse senescence processes and affect expression of genes coding for plastidic glutamine synthetase and lysine-ketoglutarate reductase/saccharopine dehydrogenase (2008), Plant Biol., 10 Suppl 1, 76-84.
Organisms: Arabidopsis thaliana, Hordeum vulgare
Protein: cultivar Steffi [Hordeum vulgare]
Substrates and products: N6-(L-1,3-dicarboxypropyl)-L-lysine + NAD+ + H2O -> L-glutamate + 2-aminoadipate 6-semialdehyde + NADH + H+ [Hordeum vulgare, Arabidopsis thaliana]
Cofactors: NAD+ [Hordeum vulgare, Arabidopsis thaliana]
Source tissue: leaf [Hordeum vulgare, Arabidopsis thaliana]
Names used: saccharopine dehydrogenase [Hordeum vulgare, Arabidopsis thaliana]; SDH [Hordeum vulgare, Arabidopsis thaliana]

Battur, B.; Boldbaatar, D.; Umemiya-Shirafuji, R.; Liao, M.; Battsetseg, B.; Taylor, D.; Baymbaa, B.; Fujisaki, K. LKR/SDH plays important roles throughout the tick life cycle including a long starvation period (2009), PLoS ONE, 4, e7136.
Organisms: Haemaphysalis longicornis
Protein: bifunctional lysine-ketoglutarate reductase/saccharopine dehydrogenase, EC 1.5.8 and EC 1.5.9
Substrates and products: N6-(L-1,3-dicarboxypropyl)-L-lysine + NAD+ + H2O -> L-glutamate + 2-aminoadipate 6-semialdehyde + NADH + H+
Cofactors: NAD+
Function: physiological function (gene silencing by RNAi indicates that the tick LKR/SDH plays an integral role in the osmotic regulation of water balance and development of eggs in ovary of engorged females)
Source tissue: animal (the SDH mRNA transcripts are more abundant in unfed and starved ticks than in fed and engorged ticks); midgut; expression in all developmental stages, including a long period of starvation after detachment from the host. The mRNA transcripts are more abundant in unfed and starved ticks than in fed and engorged ticks; ovary
Molecular weight: 48000 Da (calculated from amino acid sequence)
pH optimum: 8.5
pH stability: 5-10 (inactive under acidic (pH 5) or alkaline (pH 10) conditions)
Cloning: expressed in Escherichia coli and Sf9 insect cells
Names used: lysine-ketoglutarate reductase/saccharopine dehydrogenase; saccharopine dehydrogenase; SDH

Leon-Ramirez, C.G.; Valdes-Santiago, L.; Campos-Gongora, E.; Ortiz-Castellanos, L.; Arechiga-Carvajal, E.T.; Ruiz-Herrera, J. A molecular probe for Basidiomycota: the spermidine synthase-saccharopine dehydrogenase chimeric gene (2010), FEMS Microbiol. Lett., 312, 77-83.
Organisms: Ustilago maydis
Protein: Spe-Sdh (C0MP55) (bifunctional spermidine synthase, and saccharopine dehydrogenase)
Application: analysis (the Spe-Sdh gene is specific to Basidiomycota, use of a specific fragment of the Spe-Sdh gene as a tool to unequivocally identify Basidiomycota isolates)
Names used: spe-sdh

Anderson, O.D.; Coleman-Derr, D.; Gu, Y.Q.; Heath, S. Structural and transcriptional analysis of plant genes encoding the bifunctional lysine ketoglutarate reductase saccharopine dehydrogenase enzyme (2010), BMC Plant Biol., 10, 113.
Organisms: Triticum turgidum
Protein: D8WKY4 (subspecies Triticum turgidum durum)
Natural substrates and products: N6-(L-1,3-dicarboxypropyl)-L-lysine + NAD+ + H2O -> L-glutamate + (S)-2-amino-6-oxohexanoate + NADH + H+
Cofactors: NAD+
Names used: alpha-aminoadipic-delta-semialdehehyde synthase; LKR/SDH (bifunctional enzyme with lysine ketoglutarate reductase and saccharopine dehydrogenase activities)

Serrano, G.C.; Rezende e Silva Figueira, T.; Kiyota, E.; Zanata, N.; Arruda, P. Lysine degradation through the saccharopine pathway in bacteria: LKR and SDH in bacteria and its relationship to the plant and animal enzymes (2012), FEBS Lett., 586, 905-911.
Organisms: Nostoc punctiforme, Nostoc punctiforme ATCC 29133, Ruegeria pomeroyi
Natural substrates and products: saccharopine + NAD+ + H2O <=> L-glutamate + alpha-aminoadipate semialdehyde + NADH + H+ [Nostoc punctiforme, Ruegeria pomeroyi, Nostoc punctiforme ATCC 29133]
Cofactors: NAD+ (the enzyme has slightly higher affinity for NAD+ compared to NADP+) [Nostoc punctiforme, Ruegeria pomeroyi]; NADP+ [Nostoc punctiforme, Ruegeria pomeroyi]
Subunits: x * 44000, calculated from amino acid sequence [Nostoc punctiforme, Ruegeria pomeroyi]; x * 44100, SDS-PAGE [Nostoc punctiforme, Ruegeria pomeroyi]
Molecular weight: 44000 Da (x * 44000, calculated from amino acid sequence) [Nostoc punctiforme, Ruegeria pomeroyi]; 44100 Da (x * 44100, SDS-PAGE) [Nostoc punctiforme, Ruegeria pomeroyi]
pI: 5 (calculated from amino acid sequence) [Nostoc punctiforme, Ruegeria pomeroyi]
Cloning: expressed in Escherichia coli BL21(DE3) cells [Nostoc punctiforme, Ruegeria pomeroyi]
Purification: Q-Sepharose column chromatography, Ni-NTA agarose column chromatography, and Superdex 200 gel filtration [Nostoc punctiforme, Ruegeria pomeroyi]
Names used: saccharopine dehydrogenase [Nostoc punctiforme, Ruegeria pomeroyi]; SDH [Nostoc punctiforme, Ruegeria pomeroyi]

Schmidt, D.; Rizzi, V.; Gaziola, S.A.; Medici, L.O.; Vincze, E.; Kozak, M.; Lea, P.J.; Azevedo, R.A. Lysine metabolism in antisense C-hordein barley grains (2015), Plant Physiol. Biochem., 87, 73-83 .
Organisms: Hordeum vulgare
Protein: cv. Golden Promise
Natural substrates and products: N6-(L-1,3-dicarboxypropyl)-L-lysine + NAD+ + H2O -> L-glutamate + (S)-2-amino-6-oxohexanoate + NADH + H+
Cofactors: NAD+
Activators (+): C-hordein suppression alters the enzyme activity differentially in different developmental stages, the extent varies among the transgenic lines., overview
Inhibitors (-): C-hordein suppression alters the enzyme activity differentially in different developmental stages, the extent varies among the transgenic lines., overview
Specific activity: 0.00227 µmol/min/mg (enzyme from grain at late milk stage, pH 8.4, 30°C)
Function: metabolism (the enzyme is involved in L-lysine degradation)
Expression: C-hordein suppression alters the enzyme activity differentially in different developmental stages, the extent varies among the transgenic lines, overview
Source tissue: seed (grain, spikes, at different developmental stages: early milk, late milk, and soft dough. The enzyme exhibits the highest activity at the late milk stage)
pH optimum: 8.4 (assay at)
Temperature optimum: 30 °C (assay at)
Purification: native enzyme partially through ammonium sulfate fractionation and desalting gel filtration
Names used: saccharopine dehydrogenase; SDH

Wan, P.; Yuan, S.; Tang, Y.; Li, K.; Yang, L.; Fu, Q.; Li, G. Pathways of amino acid degradation in Nilaparvata lugens (Stal) with special reference to lysine-ketoglutarate reductase/saccharopine dehydrogenase (LKR/SDH) (2015), PLoS ONE, 10, e0127789 .
Organisms: Nilaparvata lugens
Protein: A0A089MUZ6
Natural substrates and products: N6-(L-1,3-dicarboxypropyl)-L-lysine + NAD+ + H2O -> L-glutamate + (S)-2-amino-6-oxohexanoate + NADH + H+
Substrates and products: the enzyme is bifunctional catalyzing the reaction of EC 1.5.1.8, saccharopine dehydrogenase (NADP+, L-lysine-forming) in the reverse direction, and EC 1.5.1.9, saccharopine dehydrogenase (NAD+, L-glutamate-forming)
Cofactors: NAD+
Function: metabolism (the enzyme is involved in L-lysine breakdown. In Nilaparvata lugens, the degradation of L-lysine is independent from the yeast-like endosymbionts of the organism, in contrast to degradation of other amino acids, overview)
Source tissue: adult; egg; Nilaparvata lugens are maintained on rice variety Taichung Native 1 (TN1) for more than 170 generations under controlled conditions. Temporal transcript profile of Nllkr/sdh in nymphs and adults, quantitative real-time PCR expression analysis. Nllkr/sdh is widely expressed in the eggs, first- through fifth-instar nymphs, and adults. The expression levels varies little among different development stages; nymph
Cloning: gene nllkr/sdh, DNA and amino acid sequence determination and analysis, phylogenic analysis, quantitative real-time PCR expression analysis
Names used: LKR/SDH; lysine ketoglutarate/reductase saccharopine dehydrogenase; nllkr/sdh

Arruda, P.; Barreto, P. Lysine catabolism through the saccharopine pathway enzymes and intermediates involved in plant responses to abiotic and biotic stress (2020), Front. Plant Sci., 11, 587 .
Organisms: Arabidopsis thaliana, Brassica napus, Homo sapiens, Oryza sativa, Zea mays
Protein: LKR/SDH (Q9SMZ4) [Arabidopsis thaliana]; Q9FVF4 [Brassica napus]; AASS (Q9UDR5) [Homo sapiens]; A0A0K0K9B1 [Oryza sativa]; A0A3L6FCN0 [Zea mays]
Natural substrates and products: N6-(L-1,3-dicarboxypropyl)-L-lysine + NAD+ + H2O <=> L-glutamate + (S)-2-amino-6-oxohexanoate + NADH + H+ (reaction of the SDH domain) [Zea mays, Oryza sativa, Brassica napus, Arabidopsis thaliana, Homo sapiens]
Substrates and products: the bifunctional enzyme lysine-ketoglutarate reductase/saccharopine dehydrogenase (LKR/SDH) comprises a LKR domain, which condenses lysine and 2-oxoglutarate into saccharopine, and the SDH domain, that hydrolyzes saccharopine to form glutamate and alpha-aminoadipate semialdehyde, the latter of which is oxidized to alpha-aminoadipate by aminoadipate semialdehyde dehydrogenase (AASADH) [Zea mays, Oryza sativa, Brassica napus, Homo sapiens]; the bifunctional enzyme lysine-ketoglutarate reductase/saccharopine dehydrogenase (LKR/SDH) comprises a LKR domain, which condenses lysine and 2-oxoglutarate into saccharopine, and the SDH domain, that hydrolyzes saccharopine to form glutamate and alpha-aminoadipate semialdehyde, the latter of which is oxidized to alpha-aminoadipate by aminoadipate semialdehyde dehydrogenase (AASADH). Monofunctional SDH has also been found in animals and in Arabidopsis thaliana [Arabidopsis thaliana]
Cofactors: SDH domain hydrolyzes saccharopine into alpha-aminoadipate semialdehyde and glutamate using NAD(P)+ as cofactors, see also EC 1.5.1.10 [Zea mays, Oryza sativa, Brassica napus, Arabidopsis thaliana, Homo sapiens]; NAD+ [Zea mays, Oryza sativa, Brassica napus, Arabidopsis thaliana, Homo sapiens]; NADH [Zea mays, Oryza sativa, Brassica napus, Arabidopsis thaliana, Homo sapiens]
Metals and ions: Ca2+ (activates the LKR domain activity) [Oryza sativa]; Mg2+ (activates the LKR domain activity) [Oryza sativa]
Activators (+): in immature maize endosperm, the enzymatic activity of the LKR domain is activated by Ca2+, Mg2+, high salt, and osmolytes [Zea mays]; in immature rice endosperm, the enzymatic activity of the LKR domain is activated by Ca2+, Mg2+, high salt, and osmolytes [Oryza sativa]
Function: evolution (the enzyme domains and activities LKR and SDH belong to a single about 120 kDa bifunctional polypeptide) [Homo sapiens]; evolution (the enzyme domains and activities LKR and SDH belong to a single about 120 kDa bifunctional polypeptide. In most plants, the enzyme is encoded by a single gene) [Zea mays, Oryza sativa, Brassica napus]; evolution (the enzyme domains and activities LKR and SDH belong to a single about 120 kDa bifunctional polypeptide. In most plants, the enzyme is encoded by a single gene. Monofunctional SDH has also been found in animals and in Arabidopsis thaliana) [Arabidopsis thaliana]; malfunction (immature endosperms of high-lysine maize mutants, in addition to the bifunctional LKR/SDH polypeptide, also present a small proportion of an active monofunctional SDH) [Zea mays]; metabolism (the central enzymes of the saccharopine pathway (SACPATH) catalyze a transamination-like reaction involving the enzymes lysine-ketoglutarate reductase/saccharopine dehydrogenase (LKR/SDH) and the enzyme alpha-aminoadipate semialdehyde dehydrogenase (AASADH), pathway overview. SACPATH involves the conversion of lysine into alpha-aminoadipate by three enzymatic reactions catalyzed by the bifunctional enzyme LKR/SDH and AASADH. The LKR domain condenses lysine and alpha-ketoglutarate into saccharopine, and the SDH domain hydrolyzes saccharopine to form glutamate and alpha-aminoadipate semialdehyde, the latter of which is oxidized to alpha-aminoadipate by AASADH. The SDH domain hydrolyzes saccharopine into alpha-aminoadipate semialdehyde and glutamate using NAD(P)+ as cofactors, see also EC 1.5.1.10. Stress-induced protein hydrolysis results in increased free lysine levels. Increased lysine pool can also result from the induction of the aspartate (AK) pathway for lysine biosynthesis) [Zea mays, Oryza sativa, Brassica napus, Arabidopsis thaliana, Homo sapiens]; physiological function (involvement of the SACPATH pathway in plant responses to abiotic and biotic stresses, overview. The induction of LKR activity by phosphorylation in a lysine-dependent manner implies that this enzyme is quickly activated to produce saccharopine once lysine levels start rising. The immediate increase in LKR activity stimulates increases in SDH activity, as the two activities occur within the same polypeptide. The immediate consequence of these two reaction steps is the increase in the concentration of alpha-aminoadipate semialdehyde, which would require an increase in AASADH and perhaps P5CR activities to maintain alpha-aminoadipate semialdehyde concentrations below toxic levels) [Zea mays, Oryza sativa, Brassica napus, Arabidopsis thaliana]
Expression: up-regulated (the enzymes LKR/SDH and AASADH are co-upregulated at the transcriptional level by exogenously applied lysine in plants, animals, and bacteria) [Zea mays, Oryza sativa, Arabidopsis thaliana, Homo sapiens]; up-regulated (the enzymes LKR/SDH and AASADH are co-upregulated at the transcriptional level by exogenously applied lysine in plants, animals, and bacteria. Hyperosmotic treatment of rapeseed leaf disks induces an increase in LKR/SDH transcript abundance and enzymatic activity, which correlates with decreased levels of free lysine and increased levels of pipecolate. The LKR/SDH activity and pipecolate concentration decrease with the return of the leaf disks to hypoosmotic conditions) [Brassica napus]
Localisation: cytosol [Zea mays, Oryza sativa, Brassica napus, Arabidopsis thaliana]; mitochondrial matrix [Homo sapiens]; mitochondrial matrix (in Arabidopsis, a monofunctional SDH probably produced from the same gene encoding the bifunctional enzyme localizes in the mitochondria) [Arabidopsis thaliana]; in contrast to the plant enzyme, the animal LKR/SDH is located in the mitochondria matrix [Zea mays, Brassica napus]; in contrast to the plant enzyme, the animal LKR/SDH localizes in the mitochondria matrix [Oryza sativa]; in contrast to the plant enzyme, the animal LKR/SDH localizes in the mitochondria matrix. Monofunctional SDH has also been found in animals and in Arabidopsis thaliana [Arabidopsis thaliana, Homo sapiens]
Source tissue: endosperm [Zea mays, Oryza sativa, Brassica napus, Arabidopsis thaliana]; leaf [Brassica napus, Arabidopsis thaliana]
Post-translational modification: the LKR domain but not the SDH domain is also activated by phosphorylation in a lysine-dependent manner [Zea mays, Oryza sativa, Arabidopsis thaliana]
Subunits: the enzyme domains and activities LKR and SDH belong to a single about 120 kDa bifunctional polypeptide [Homo sapiens]; the enzyme domains and activities LKR and SDH belong to a single about 120 kDa bifunctional polypeptide. In plants, the LKR and SDH domains of the bifunctional polypeptide are separated from each other by an about 130 amino acid interdomain [Zea mays, Oryza sativa, Brassica napus, Arabidopsis thaliana]
Names used: AasS [Homo sapiens]; LKR/SDH [Zea mays, Oryza sativa, Brassica napus, Arabidopsis thaliana, Homo sapiens]; lysine-ketoglutarate reductase/saccharopine dehydrogenase [Zea mays, Oryza sativa, Brassica napus, Arabidopsis thaliana, Homo sapiens]; saccharopine dehydrogenase [Zea mays, Oryza sativa, Brassica napus, Arabidopsis thaliana, Homo sapiens]; SDH [Zea mays, Oryza sativa, Brassica napus, Arabidopsis thaliana, Homo sapiens]